Organisms with evidence: Arabidopsis thaliana, Zea mays, Aquilegia vulgaris, Cucurbita pepo, Gossypium arboreum, Phaseolus vulgaris, Zea mays
Source: PlantCyc 17.0

Reactions in order:
1. H+ + L-serine + palmitoyl-CoA => CO2 + 3-dehydrosphinganine + coenzyme A (EC 2.3.1.50)
   enzyme: serine C-palmitoyltransferase [Arabidopsis thaliana], encoded by AT3G48780, AT4G36480
   enzyme: serine palmitoyltransferase [Cucurbita pepo], gene not recorded; inhibited by L-cycloserine, 3-chloro-L-alanine
   enzyme: serine palmitoyltransferase [Arabidopsis thaliana], encoded by AT4G36480 + AT5G23670; located in endoplasmic reticulum membrane; evidence: PMID 11726713. Note: Serine palmitoyltransferase catalyzes the first committed and plausible rate-limiting step in sphingolipid biosynthesis. The enzyme has been characterized from a wide range of organisms including yeast, mammals, and plants. In yeast and human, the enzyme is a heterodimer of LCB1 and LCB2 subunits and each subunit is encoded by a single copy gene. Arabidopsis contains one homolog of LCB1 and two homologs of LCB2. The LCB2 gene can functionally complement the yeast lcb2 mutant and result in the synthesis of sphingolipids. Like the LCB2 subunit in other organisms, the Arabidopsis LCB2 protein contains a highly conserved pyridoxal phosphate binding domain. AtLCB2 is expressed in leaf, stem, root and flower but low in mature seeds. The Arabidopsis LCB1 homolog has not been functionally characterized.
2. 3-dehydrosphinganine + NADPH + H+ => sphinganine + NADP+ (EC 1.1.1.102)
   enzyme: 3-ketodihydrosphinganine reductase [Arabidopsis thaliana], encoded by TSC10B (AT5G19200); located in endoplasmic reticulum membrane; evidence: PMID 21421810. Note: TSC10B is a 3-ketodihydrosphinganine (KDS) reductase based on genetic complementation of a yeast mutant and direct enzymatic assays using recombinant TSC10B expressed in yeast. GFP-tagged TSC10B localizes in the ER membrane, and, like its yeast ortholog, this Arabidopsis protein appears to have its C-terminus on the cytoplasmic face of the ER, (although this has not been conclusively demonstrated through experimental means). Unlike Tsc10p from yeast, this Arabidopsis protein appears to have its N-terminus on the lumenal face of the ER. There are also some interesting differences in the specificities of the enzymes from the two species. While the yeast Tsc10p enzyme only acts with NADPH, the TSC10A and TSC10B orthologs can also use NADH, albeit with less activity. All three enzymes, including TSC10B seem to be relatively promiscuous and can catalyze the reduction of sphinganines with chain lengths varying from 12 to 20 carbons. And, of the two related genes in Arabidopsis, TSC10A has a unique ability to produce not only the biologically relevant D-erythro form of dihydrosphingosine (DHS), but also the L-threo form that appears to have anti-cancer properties [PMID 17613006, 21421810]. Mutant plants with a disrupted TSC10B gene have altered ionomes and show changes in the levels of Li, K, Rb, B, Ca, Fe, Cd, and Mo in their leaves. TSC10A appears to be responsible for the majority of the KDS reductase activity in Arabidopsis since tsc10a-2 mutants have lost most of this activity, despite the presence of a wild type copy of the TSC10B gene. However, TSC10B likely also contributes to total KDS reductase activity in vivo based on the observation that tsc10a tsc10b double mutants are not viable. Interestingly, in tsc10b-2 mutants, the levels of 3-KDS reductase activity are higher than in wild type plants, but this likely results from the increased level of TSC10A transcripts in these plants.
   enzyme: 3-ketosphinganine reductase [Cucurbita pepo], gene not recorded; evidence: PMID 12232036. Note: The enzyme activity was detected in a microsomal membrane fraction of squash. NADPH is the cosubstrate. No further characterization of the enzyme, or homologs from any other plants, is available.
   enzyme: 3-ketodihydrosphinganine reductase [Arabidopsis thaliana], encoded by TSC10A (AT3G06060); located in endoplasmic reticulum membrane; evidence: PMID 21421810. Note: TSC10A is a 3-ketodihydrosphinganine (KDS) reductase based on genetic complementation of a yeast mutant and direct enzymatic assays using recombinant TSC10A expressed in yeast. A functional GFP-tagged TSC10A fusion protein localizes in the ER membrane, and, like its yeast ortholog, this Arabidopsis protein appears to have its C-terminus on the cytoplasmic face of the ER, however, unlike Tsc10p from yeast, this Arabidopsis protein appears to have its N-terminus on the lumenal face of the ER. There are also some interesting differences in the specificities of the enzymes from the two species. While the yeast Tsc10p enzyme only acts with NADPH, the TSC10A and TSC10B orthologs can also use NADH, albeit with less activity. All three enzymes, including TSC10A seem to be relatively promiscuous and can catalyze the reduction of sphinganines with chain lengths varying from 12 to 20 carbons. But, of the two related genes in Arabidopsis, TSC10A has a unique ability to produce not only the biologically relevant D-erythro form of dihydrosphingosine (DHS), but also the L-threo form that appears to have anti-cancer properties [PMID 17613006, 21421810]. Mutant plants with a disrupted TSC10A gene have altered ionomes, with increased levels of Na, K, and Rb and decreased levels of Ca, Mg, Fe, and Mo in their leaves. tsc10a-2 mutants also have higher levels of ceramides and hydroxyceramides than wild type plants but their levels of glucosylceramides are reduced. These mutants also have an altered suberin composition and deposition pattern in their roots, possibly as a result of lipid raft perturbations caused by the alterations in sphingolipid metabolism [PMID 21421810, 12949535]. TSC10A appears to be responsible for the majority of the KDS reductase activity in Arabidopsis since tsc10a-2 mutants have lost most of this activity, despite the presence of a wild type copy of the TSC10B gene. However, TSC10B likely also contributes to total KDS reductase activity in vivo based on the observation that tsc10a tsc10b double mutants are not viable.
   enzyme: 3-ketodihydrosphinganine (C18) reductase [Arabidopsis thaliana], encoded by TSC10A (AT3G06060); located in endoplasmic reticulum membrane; evidence: PMID 21421810. Note: TSC10A is a 3-ketodihydrosphinganine (KDS) reductase based on genetic complementation of a yeast mutant and direct enzymatic assays using recombinant TSC10A expressed in yeast. A functional GFP-tagged TSC10A fusion protein localizes in the ER membrane, and, like its yeast ortholog, this Arabidopsis protein appears to have its C-terminus on the cytoplasmic face of the ER, however, unlike Tsc10p from yeast, this Arabidopsis protein appears to have its N-terminus on the lumenal face of the ER. There are also some interesting differences in the specificities of the enzymes from the two species. While the yeast Tsc10p enzyme only acts with NADPH, the TSC10A and TSC10B orthologs can also use NADH, albeit with less activity. All three enzymes, including TSC10A seem to be relatively promiscuous and can catalyze the reduction of sphinganines with chain lengths varying from 12 to 20 carbons. But, of the two related genes in Arabidopsis, TSC10A has a unique ability to produce not only the biologically relevant D-erythro form of dihydrosphingosine (DHS), but also the L-threo form that appears to have anti-cancer properties [PMID 17613006, 21421810]. Mutant plants with a disrupted TSC10A gene have altered ionomes, with increased levels of Na, K, and Rb and decreased levels of Ca, Mg, Fe, and Mo in their leaves. tsc10a-2 mutants also have higher levels of ceramides and hydroxyceramides than wild type plants but their levels of glucosylceramides are reduced. These mutants also have an altered suberin composition and deposition pattern in their roots, possibly as a result of lipid raft perturbations caused by the alterations in sphingolipid metabolism [PMID 21421810, 12949535]. TSC10A appears to be responsible for the majority of the KDS reductase activity in Arabidopsis since tsc10a-2 mutants have lost most of this activity, despite the presence of a wild type copy of the TSC10B gene. However, TSC10B likely also contributes to total KDS reductase activity in vivo based on the observation that tsc10a tsc10b double mutants are not viable.
3. sphinganine + an acyl-CoA => a dihydroceramide + coenzyme A + H+ (EC 2.3.1.24)
   enzyme: sphinganine acyltransferase [Zea mays], gene not recorded (protein ceramide synthase). Note: Acyl-CoA-dependent sphinganine N-acyltransferase activity has been demonstrated in microsomal membranes of corn. The naturally occurring isomer of sphinganine (D-erythro-sphinganine) and sphingosine are effective substrates, but DL-threo-sphinganine and phytosphingosine (4-hydroxysphinganine) are not.
   enzyme: sphinganine N-acyltransferase [Solanum lycopersicum], encoded by Asc-1
4. a dihydroceramide + a sterol 3-glucoside => a β-D-glucosyl-N-acylsphinganine + a sterol (EC 2.4.1)
   enzyme: glucosylceramide synthase (sterylglucoside-dependent) [Phaseolus vulgaris], gene not recorded. Note: Glucosylceramide synthase activity is absent in yeast but is present in other fungal species, in mammals and plants. Ceramide glucosylation in plants has been reported to either use UDP-glucose or sterol glucoside as the glucose donor. In an in vitro labeling assay using isolated microsomes from wax bean, Lynch et al demonstrated that omitting UDP-glucose and including steryl glucoside resulted in the formation of glucosylceramide. The experiment suggested that UDP-glucose is not the immediate glucose donor, but steryl glucoside serves as the glucose donor for glucosylceramide formation.
5. UDP-α-D-glucose + a dihydroceramide => a β-D-glucosyl-N-acylsphinganine + UDP + H+ (EC 2.4.1.80)
   enzyme: glucosylceramide synthase [Gossypium arboreum], encoded by GCS; located in endoplasmic reticulum; evidence: PMID 11443131. Note: Glucosylceramide synthase activity is absent in yeast but is present in other fungal species, in mammals and plants. Ceramide glucosylation in plants has been reported to either use UDP-glucose or sterol glucoside as the glucose donor. The cotton glucosylceramide synthase is a sterol glucoside-independent enzyme. In vivo and in vitro, it was shown to use UDP-glucose as sugar donor. Interestingly, the enzyme was also shown to contribute to steryl glucoside biosynthesis, in addition to glucosylceramide synthesis.
   follows step 3
6. a β-D-glucosyl-N-acylsphinganine + dioxygen + 2 ferrocytochrome b5 + 2 H+ => a β-D-glucosyl-N-acylsphingosine + 2 ferricytochrome b5 + 2 H2O (EC 1.14.19.17)
   enzyme: sphingolipid δ4 desaturase [Arabidopsis thaliana], encoded by AT4G04930
   follows step 4
7. a dihydroceramide + dioxygen + 2 ferrocytochrome b5 + 2 H+ => a (C18)-phytoceramide + H2O + 2 ferricytochrome b5 (EC 1.14.18.5)
   no enzyme is linked to this step in the database
   follows step 3
8. a (C18)-phytoceramide + dioxygen + 2 ferrocytochrome b5 + 2 H+ => an (8E)-4-hydroxysphing-8-enine ceramide + 2 ferricytochrome b5 + 2 H2O (EC 1.14.19.29)
   enzyme: sphingolipid long-chain base delta-8 desaturase [Aquilegia vulgaris], encoded by AF406816
   enzyme: sphingolipid long-chain base delta 8 desaturase [Arabidopsis thaliana], encoded by AT3G61580. Note: The N-terminal sequence of the Arabidopsis protein is characteristic of cytochrome b5. Cytochrome b5 is the electron donor of many known desaturases. The fusion of cytochrom b5 with delta-8 sphingolipid desaturase may be a functional advantage. Heterologous expressing of the protein in yeast demonstrated that it is capable to convert the endogenous C18 phytosphinganine to phytosphingenine. Two regioisomeric phytosphingenines were formed with a 3:1 ratio of delta-8 and delta-9 double bonds. The enzyme is stereo-unselective and the desaturation products contain both cis- and trans-isomers. Note that the delta-9 regioisomers formed in the yeast transformants are not found in natural plant long chain bases. It was later indicated to be artifacts of analysis.
9. a dihydroceramide + ATP => a dihydroceramide 1-phosphate + ADP + H+ (EC 2.7.1.138)
   enzyme: ceramide kinase [Arabidopsis thaliana], encoded by AT5G51290; evidence: PMID 14563678. Note: In vitro assay of the purified recombinant ceramide kinase showed that short chain ceramides (C6 and C8) are the effective substrates, whereas naturally occurring ceramides are not. The Km for C8 ceramide is 24.4 uM.
   follows step 3
10. a dihydroceramide + dioxygen + 2 ferrocytochrome b5 + 2 H+ => a (2'R)-2'-hydroxydihydroceramide + 2 ferricytochrome b5 + H2O (EC 1.14.18.7)
   enzyme: sphingolipid very long chain fatty acid α-hydroxylase [Arabidopsis thaliana], encoded by AT2G34770. Note: Unlike the yeast homolog, the Arabidopsis protein does not contain a cytochrome b5 domain. The Arabidopsis protein, heterologously expressed in a yeast mutant lacking the alpha-hydroxylase activity, was able to functional complement the yeast mutant. It restored the content of alpha-hydroxy C26:0 fatty acid with the expanse of its C26:0 precursor.
   enzyme: sphingolipid fatty acid alpha-hydroxylase [Arabidopsis thaliana], encoded by AT4G20870; located in endoplasmic reticulum
   follows step 3
11. a 1-phosphatidyl-1D-myo-inositol + a dihydroceramide => an inositol phosphodihydroceramide + a 1,2-diacyl-sn-glycerol (EC 2.7.1)
   enzyme: inositolphosphorylceramide synthase [Arabidopsis thaliana], encoded by AT2G37940
   enzyme: inositolphosphorylceramide synthase [Phaseolus vulgaris], gene not recorded; inhibited by aureobasidin A, Mn2+. Note: In an in vitro labeling assay, the wax bean enzyme was shown utilize both nonhydroxy and hydroxyl fatty acid-containing ceramides as substrates. In wax bean, the greatest enzyme activity was detected in leaf and hypocotyl.
   follows step 3
12. sphinganine + ATP => H+ + sphinganine 1-phosphate + ADP (EC 2.7.1.91)
   enzyme: sphinganine kinase [Arabidopsis thaliana], encoded by AT4G21540
   follows step 2
13. sphinganine + dioxygen + 2 ferrocytochrome b5 + 2 H+ => phytosphingosine + H2O + 2 ferricytochrome b5 (EC 1.14.18.5)
   enzyme: sphinganine 4-hydroxylase [Zea mays], gene not recorded; located in endoplasmic reticulum membrane. Note: The corn sphinganine 4-hydroxylase converts sphinganine to free 4-hydroxysphinganine. 4-hydroxylation of ceramides and complex sphingolipids is catalyzed by another distinct enzyme. Pretreatment of corn shoots with fumonisin B1 followed by enzyme assay using microsomes isolated from the treated corn shoots showed a 3.5-fold increase of enzyme activity. However, in vitro enzyme assay with and without adding fumonisin B1 did not show any difference of enzyme activity. The mechanism by which the toxin fumonisin B1 alters the enzyme activity is not clear.
   enzyme: sphinganine 4-hydroxylase [Arabidopsis thaliana], encoded by AT1G14290, AT1G69640; evidence: PMID 11297741. Note: Arabidopsis has two isoenzymes of sphinganine 4-hydroxylase. The activities of the two isoenzymes were confirmed by heterologous expression in the yeast sur2 mutant lacking sphinganine 4-hydroxylase. HPLC, EI-MS and NMR analysis of the products accumulated in yeast transformants clearly showed that the isoenzyme encoded by AT1G14290 converts D-erythro-sphinganine into D-ribo-4-hydroxysphinganine in a stereospecific manner. Properties of the two isoenzymes are not further characterized.
   follows step 2

Genes (17): AT3G48780, AT4G36480, AT5G23670, TSC10B, TSC10A, Asc-1, GCS, AT4G04930, AF406816, AT3G61580, AT5G51290, AT2G34770, AT4G20870, AT2G37940, AT4G21540, AT1G14290, AT1G69640

This is the pathway sphingolipid biosynthesis (plants)

Identifier: PWY-5129
Pathway class: Sphingolipid Biosynthesis
Expected taxonomic range: Viridiplantae
References: PMID 9016824

Summary:
General Background Sphingolipids are ubiquitous components of eukaryotic cells. They are composed of a long-chain base (amino alcohol), an amide linked fatty acyl chain, and a polar head. The predominant long-chain bases in plants are C18 amino alcohols, with sphinganine, 4-hydroxysphinganine, and 4-hydroxy-8-sphingenine being the prevalent long-chain bases. Whilst, the prevalent long-chain bases of many mammalian sphingolipids, sphingosine (4-sphingenine), is found only in trace amounts in plants. The predominant fatty acyl chains in plants are alpha-hydroxy fatty acids, with saturated C22 to C26 hydroxy fatty acyl chains, especially 2-hydroxylignoceric acid, are the most common ones. Ceramide (without a polar head group), glucosylceramide, and derivatives of inositolphosphorylceramide are the predominant plant sphingolipids. Sphingomyelin, which has phosphocholine as the polar head group and is the major phosphosphingolipid in animals, has not been detected in plants. On the other hand, yeast contains exclusively inositolphosphorylceramides. Species- and tissue-specific diversity of the long-chain base and fatty acyl chain exists in plant glucosylceramides. In general, seed glucosylceramides are enriched with dihydroxy long-chain bases and C16 to C20 saturated hydroxy fatty acids. In contrast, leaves are enriched with trihydroxy long-chain bases and very long-chain (C20 to C26) saturated and monoenoic hydroxy fatty acids. Monoenoic hydroxyl fatty acids are predominantly found in glucosylceramides from cold hardy crops and Arabidopsis. It is estimated that sphingolipids account for up to 10% of total lipids in plants. Glucosylceramide is the major sphingolipid. It is a significant lipid component of the plant cell plasma and tonoplast. While our knowledge of sphingolipid functions are mainly learned from studies in mammals and yeast, plant sphingolipids are thought to serve as membrane structural components and signal molecules. About This Pathway Two mechanisms were shown for ceramide formation via condensation of a fatty acyl group with the amino group of a long chain base. One utilizes acyl-CoAs and is catalyzed by sphinganine N-acyltransferase, the other uses free fatty acids by ceramide synthase. The sphinganine N-acyltransferase route is most likely the major route in plants. The relative activity of sphinganine N-acyltransferase using acyl-CoA of varying chain length from 16 to 24 carbons parallel the distribution of fatty acyl chains in glucosylceramides from different plant sources. It suggests that sphinganine N-acyltransferase plays a key role in determining the respective acyl chain composition of naturally occurring plant glucosylceramides. Although hydroxylation of the long chain base can occur with free sphinganine, hydroxylation and desaturation of long chain bases, as well as alpha-hydroxylation of fatty acyl chains, occur primarily after the formation of ceramides.
